MNXR150204: reaction in the MetaNetX namespace

Reaction: formaldehyde + [Oxidized NADPH---hemoprotein reductase] + norcodeine + H2O = [Reduced NADPH---hemoprotein reductase] + codeine + O2
Not balanced or not checked.
Compounds:
- formaldehyde (MNXM1364673; chebi:16842), CH2O, charge 0, SMILES [H]C([H])=O
- [Oxidized NADPH---hemoprotein reductase] (MNXM729103; keggC:C03161)
- norcodeine (MNXM8946; chebi:80579), C17H19NO3, charge 0, SMILES COC1=CC=C2C[C@H]3NCC[C@]45C2=C1O[C@H]4[C@@H](O)C=C[C@@H]35
- H2O (WATER; mnx:WATER), H2O, charge 0, SMILES [H]O[H]
- [Reduced NADPH---hemoprotein reductase] (MNXM728239; keggC:C03024)
- codeine (MNXM729654; chebi:57871), C18H22NO3, charge 1, SMILES COC1=CC=C2C[C@@H]3[C@@H]4C=C[C@H](O)[C@@H]5OC1=C2[C@]45CC[NH+]3C
- O2 (MNXM735438; chebi:15379), O2, charge 0, SMILES O=O
EC numbers: 1.14.14.-

The same reaction in each source database:
- KEGG R08264: Codeine + [Reduced NADPH---hemoprotein reductase] + Oxygen <=> Norcodeine + Formaldehyde + [Oxidized NADPH---hemoprotein reductase] + H2O
